Reaction: ADP + Dimethylallyl diphosphate <-> Diphosphate + N6-(delta2-Isopentenyl)-adenosine 5'-diphosphate (SABIO-RK)
KEGG Reaction: R08052
MetaNetX Reaction: MNXR111633
Rhea Reaction: 36328 36329 36327 36330
MetaCyc Reaction: RXN-4305

Humulus lupulus: adenylate dimethylallyltransferase (EC 2.5.1.27), AIPT (Q5GHF7). Source: Molecular cloning, expression, and characterization of adenylate isopentenyltransferase from hop (Humulus lupulus L.) (PMID 15381407).
  - ADP + Dimethylallyl diphosphate => Diphosphate + N6-(delta2-Isopentenyl)-adenosine 5'-diphosphate; tissue cone; rate law Michaelis-Menten; recombinant; pH 8, 25 °C; Km(ADP) 1.93e-05 ± 2.8e-06 M, concentration(ADP) 2e-05 to 0.0001 M, kcat 0.02383 ± 0.001 s^-1, kcat/Km(ADP) 1238 M^-1 s^-1, concentration(unknown compound) 0.02 mg/ml, concentration(Dimethylallyl diphosphate) 0.0001 M